Combination therapy with VELCADE and tPA is neuroprotective in aged rats after stroke and targets miRNA-146a and the toll-like receptor signaling pathway
Combination therapy with VELCADE and tPA is neuroprotective in aged rats after stroke and targets miRNA-146a and the toll-like receptor signaling pathway. Li Zhang, et al. Arterioscler Thromb Vasc Biol. ;32(8):1856-1864. PMC3412625, Figure 6

Stroke induces the activation of vascular TLR signal, which leads to upregulation of proinflammatory genes via the activation of NF-κB. VELCADE inactivates NF-kB through either directly blocking stroke-activated TLR2 and TLR4 or indirectly repressing IRAK1 by VELCADE upregulated miR-146a, which consequently downregulates proinflammatory gene expression. Thus, VELCADE acts on a multi-level inhibition of TLR signaling in ischemic cerebral vessels.

Possible Homo sapiens genes, matched automatically to the figure's text: TLR4, TLR2, IRAK1, MMP9, ICAM1
